Pathway figure: GenMAPP growth hormone (Gh) signaling pathway
Paper: Genome-wide isolation of growth and obesity QTL using mouse speed congenic strains. Charles R Farber, et al. BMC Genomics. 2006;7:102-102. PMC1482699, Figure 5
Candidate Homo sapiens genes, from OCR of the figure and alias matching: AR, AN, GHRL, SP3, SP1, AK3, GHRH, SSTR2, CALM2, GHRHR, DUSP19, FURIN, CEBPA, CEBPB, CEBPD, PTPRT, GHR, SOCS2, SOCS4, STAT5B, ELK1, STAT4, NMI, FYN, CRK, GRB10, DAO

Caption: GenMAPP growth hormone (Gh) signaling pathway. Genes known to be or potentially involved in Gh signaling were mined from primary literature, reviews and book chapters. Genes are organized broadly based on functionality. MMU genomic position for each gene is to the right of each symbol and genes located on MMU2, 9, 11 and 17 are highlighted in yellow, purple, orange and green, respectively. Genes located on MMUX are labeled in white. Forty-four of the genes overlapping QTL intervals were selected for sequencing in the CAST strain.
